Salicylate Biosynthesis

ModelSEED biochemistry holds 14 reactions in this class.

Broader classes: Aromatic Compound Biosynthesis

Pathways whose reactions all fall in this class (7):
- salicylate biosynthesis I (3 reactions)
- salicylate biosynthesis II (2 reactions)
- salicylate degradation II (2 reactions)
- salicylate glucosides biosynthesis I (3 reactions)
- salicylate glucosides biosynthesis II (4 reactions)
- salicylate glucosides biosynthesis III (2 reactions)
- salicylate glucosides biosynthesis IV (2 reactions)